Reaction: 1-9-hexadecenoyl-2-4,7,10,13,16,19-docosahexaenoyl-sn-glycerol-3-phosphate (MNXM1093542) + ethanolamine (MNXM218) = Phosphatidylethanolamine(16:1(9Z)/22:6(4Z,7Z,10Z,13Z,16Z,19Z)) (MNXM1093864) + H2O (WATER)
Not balanced or not checked.
Compounds:
- 1-9-hexadecenoyl-2-4,7,10,13,16,19-docosahexaenoyl-sn-glycerol-3-phosphate (MNXM1093542; biggM:pa1619Z226n3)
- ethanolamine (MNXM218; chebi:57603), C2H8NO, charge 1, SMILES [NH3+]CCO
- Phosphatidylethanolamine(16:1(9Z)/22:6(4Z,7Z,10Z,13Z,16Z,19Z)) (MNXM1093864; biggM:pe1619Z226n3)
- H2O (WATER; mnx:WATER), H2O, charge 0, SMILES [H]O[H]

The same reaction in each source database:
- BiGG: Ethanolamine + H+ + 1-9-hexadecenoyl-2-4,7,10,13,16,19-docosahexaenoyl-sn-glycerol-3-phosphate = H2O H2O + Phosphatidylethanolamine(16:1(9Z)/22:6(4Z,7Z,10Z,13Z,16Z,19Z))

Names: Phospholipase D (16:1(9Z)/22:6(4Z,7Z,10Z,13Z,16Z,19Z)) (phosphatidylethanolamine)

Source identifiers: BiGG PLDPE_HDE_DHA_c
MetaNetX MNXR162204
